MNXR108219: 3-hydroxy-2-methyl-3-phytyl-2,3-dihydronaphthoquinone:oxidized-dithiothreitol oxidoreductase

Reaction: (4R,5R)-1,2-dithiane-4,5-diol + 3-hydroxy-2-methyl-3-phytyl-2,3-dihydro-1,4-naphthoquinone = 2,3-epoxyphylloquinone + L-1,4-dithiothreitol
Mass and charge balanced.
Compounds:
- (4R,5R)-1,2-dithiane-4,5-diol (MNXM1105777; chebi:42147), C4H8O2S2, charge 0, SMILES O[C@H]1CSSC[C@@H]1O
- 3-hydroxy-2-methyl-3-phytyl-2,3-dihydro-1,4-naphthoquinone (MNXM4333; chebi:18298), C31H48O3, charge 0, SMILES C/C(=C\CC1(O)C(=O)C2=C(C=CC=C2)C(=O)C1C)CCC[C@H](C)CCC[C@H](C)CCCC(C)C
- 2,3-epoxyphylloquinone (MNXM1370934; chebi:15759), C31H46O3, charge 0, SMILES C/C(=C\CC12OC1(C)C(=O)C1=C(C=CC=C1)C2=O)CCC[C@H](C)CCC[C@H](C)CCCC(C)C
- L-1,4-dithiothreitol (MNXM735884; chebi:42106), C4H10O2S2, charge 0, SMILES O[C@@H](CS)[C@@H](O)CS
EC numbers: 1.1.4.2 (Transferred entry: 1.17.4.5); 1.17.4.5 (vitamin-K-epoxide reductase (warfarin-insensitive))

The same reaction in each source database:
- KEGG R03512 (3-hydroxy-2-methyl-3-phytyl-2,3-dihydronaphthoquinone:oxidized-dithiothreitol oxidoreductase): 3-Hydroxy-vitamin K + Oxidized dithiothreitol <=> Vitamin K1 epoxide + Dithiothreitol
- MetaCyc 1.1.4.2-RXN: oxidized dithiothreitol + 3-hydroxy-2-methyl-3-phytyl-2,3-dihydronaphthoquinone <= L-dithiothreitol + vitamin K 2,3-epoxide
- ModelSEED rxn02510 (3-Hydroxy-2-methyl-3-phytyl-2,3-dihydronaphthoquinone:oxidized-dithiothreitol oxidoreductase; 3-Hydroxy-2-methyl-3-phytyl-2,3-dihydronaphthoquinone:oxidized-; 3-hydroxy-2-methyl-3-phytyl-2,3-dihydronaphthoquinone:oxidized-dithiothreitol oxidoreductase; R03512; Vitamin K 2,3-epoxide reductase; dithiothreitol oxidoreductase; vitamin-K-epoxide reductase (warfarin-insensitive)): Oxidized dithiothreitol + 3-Hydroxy-vitamin K = Dithiothreitol + Vitamin K1 oxide
- ModelSEED rxn16900 (vitamin-K-epoxide reductase (warfarin-insensitive); 1.1.4.2-RXN.c; 3-Hydroxy-2-methyl-3-phytyl-2,3-dihydronaphthoquinone:oxidized-; 3-Hydroxy-2-methyl-3-phytyl-2,3-dihydronaphthoquinone:oxidized-dithiothreitol oxidoreductase; 3-hydroxy-2-methyl-3-phytyl-2,3-dihydronaphthoquinone:oxidized-dithiothreitol oxidoreductase; Vitamin K 2,3-epoxide reductase; dithiothreitol oxidoreductase): Oxidized dithiothreitol + 3-Hydroxy-vitamin K = Dithiothreitol + Vitamin K1 oxide
